A human gene variant entry

[Variations]
mutations; OmimVar: 606755

[Networks]
Cornified envelope formation (nt06545)

[Diseases]
Uncombable hair syndrome (H01796)

The variant described above: PADI3 mutation
KEGG variant 51702v1, Homo sapiens
Type: Loss of function
Gene: PADI3  protein-arginine deiminase type-3

[References]
U Basmanav FB et al. Mutations in Three Genes Encoding Proteins Involved in Hair Shaft Formation Cause Uncombable Hair Syndrome. Am J Hum Genet 99:1292-1304 (2016) doi:10.1016/j.ajhg.2016.10.004
